ribonuclease VapC20
KEGG ortholog K28277
Symbol: vapC20
EC: 3.1.-.-
